Regulon: MdxR regulon
Species: Listeria innocua Clip11262
Database: RegPrecise 3
Biological process: Maltodextrin utilization; Maltose utilization
Effector: Maltose
Regulator family: LacI
Regulator locus tag: lin2233
Regulog: MdxR - Listeriaceae
Regulator type: Transcription factor
Regulation mode: repressor
Size: 6 genes in 2 operons
Method: comparative genomics reconstruction; positions are relative to the first gene's start codon

Regulated operons:
- mdxD. Site: TCTTGTTACCGTTAACGAGC at -94 (score 6.5). Genes: mdxD (lin2231): Intracellular maltogenic amylase.
- mdxE-mdxF-mdxG-malA-malK. Site: TGTTGTTATCGGTAACATGT at -172 (score 5.9). Genes: mdxE (lin2230): Maltose/Maltodextrin ABC transporter, substrate binding periplasmic protein; mdxF (lin2229): Maltose/Maltodextrin ABC transporter, permease protein; mdxG (lin2228): Maltose/Maltodextrin ABC transporter, permease protein; malA (lin2227): Putative maltodextrin utilization protein; malK (lin2226): Maltose phosphorylase (EC 2.4.1.8).
